4-(N-(S-cysteinylglycylacetyl)amino) phenylarsonous acid (cpd46540) in ModelSEED biochemistry

formula C13H18AsN3O6S, charge 0, mass 419.283; SMILES [NH3+][C@@H](CSCC(=O)Nc1ccc([As](O)O)cc1)C(=O)NCC(=O)[O-]; InChIKey GTPDMFHFMCXVEK-JTQLQIEISA-N

Synonyms: GCAO

MetaCyc CPD-24391

Formed in:
- H2O + 4-(N-(S-glutathionylacetyl)amino) phenylarsonous acid <=> L-Glutamate + 4-(N-(S-cysteinylglycylacetyl)amino) phenylarsonous acid (rxn58970)
Consumed in:
- H2O + 4-(N-(S-cysteinylglycylacetyl)amino) phenylarsonous acid <=> Glycine + 4-(N-(S-cysteinylacetyl)amino)phenylarsonous acid (rxn59929)